Escherichia coli K-12 MG1655: enzymatic reactions outside pathways, EC 1.14

Source: EcoCyc

Reactions:
- 1-methyl-dAMP + 2-oxoglutarate + oxygen => dAMP + formaldehyde + succinate + CO2 (EC 1.14.11.33; RXN-18739)
   enzyme: 1-methyl-dAMP demethylase, encoded by alkB (b2212); Km 1-methyl-dAMP 2 µM; kcat 1-methyl-dAMP 0.07 /s; evidence: experimental, PMID 12944387
- 1-methyl-dATP + 2-oxoglutarate + oxygen => dATP + formaldehyde + succinate + CO2 (EC 1.14.11.33; RXN0-7280)
   enzyme: 1-methyl-dATP demethylase, encoded by alkB (b2212); Km 1-methyl-dATP 5.5 µM; kcat 1-methyl-dATP 0.0683333 /s; evidence: experimental, PMID 12944387
- an N1-ethyladenine in DNA + 2-oxoglutarate + oxygen => an adenine in DNA + acetaldehyde + succinate + CO2 (EC 1.14.11.33; RXN0-986)
   enzyme: 1-ethyladenine demethylase, encoded by alkB (b2212); cofactors: Fe2+; evidence: experimental, PMID 12486230
- an N1-methyladenine in RNA + 2-oxoglutarate + oxygen => an adenine in RNA + CO2 + formaldehyde + succinate (EC 1.14.11.54; RXN-21233)
   enzyme: N1-methyladenine demethylase, encoded by alkB (b2212); evidence: experimental, PMID 12594517
- NAD(P)H + 2 nitric oxide + 2 oxygen => NAD(P)+ + 2 nitrate + H+ (EC 1.14.12.17; R621-RXN)
   enzyme: nitric oxide dioxygenase, encoded by hmp (b2552); cofactors: ferroheme b, FAD; inhibited by carbon monoxide, miconazole, hydrogen cyanide; Km NADPH 180 µM, oxygen 100 µM, nitric oxide 0.28 µM, NADH 4.8 µM; evidence: experimental, PMID 9724711, 10777548, 10915782, 10922365, 11139382, 16439024, 25193663
- L-carnitine + oxygen + NAD(P)H + H+ => L-malic semialdehyde + trimethylamine + NAD(P)+ + H2O (EC 1.14.13.239; RXN-5921)
   enzyme: carnitine monooxygenase, encoded by yeaW (b1802) + yeaX (b1803); evidence: experimental, PMID 25440057
- an N1-methyladenine in DNA + 2-oxoglutarate + oxygen => an adenine in DNA + CO2 + formaldehyde + succinate (EC 1.14.11.33; RXN-18737)
   enzyme: N1-methyladenine demethylase, encoded by alkB (b2212); cofactors: Fe2+; inhibited by 2-mercaptoglutarate, quercetin, fumarate (competitive), succinate (competitive); evidence: experimental, PMID 12226667, 12594517, 23276627. Note: AlkB-mediated repair involves hydroxylation of an alkylation lesion coupled to decarboxylation of 2-oxoglutarate, an unusual repair mechanism that regenerates the intact, unmethylated base and releases the alkyl group as an aldehyde in a process called oxidative dealkylation [PMID 12226667, 12226668].  Kinetic analyses: N1-methyladenine, ssDNA: Km 5.4μM; kcat 3.7 min^-1 [PMID 18003660] N1-methyladenine, dsDNA: Km 6.2μM; kcat 3.1 min^-1 [PMID 18003660] N3-methylcytosine, ssDNA: Km 3.4μM; kcat 2.2 min^-1 [PMID 18003660] N3-methylcytosine, dsDNA: Km 9.3μM; kcat 3.3 min^-1 [PMID 18003660] dT-(1-methyl-dA)-dT: Km 1.4μM; kcat 2.7 min^-1 [PMID 19706517] dT-(3-methyl-dC)-dT: Km 2.4μM; kcat 2.1 min^-1 [PMID 19706517] dC-dA-(1-methyl-dA)-dA-dT: Km 0.06μM; kcat 5.4 min^-1 [PMID 19706517] dC-dA-(3-methyl-dC)-dA-dT: Km 0.29μM; kcat 23 min^-1 [PMID 19706517]  AlkB is also able to repair 1,N6-ethanoadenine leaving a ring-opened aldehyde product [PMID 17213319], as well as 1-N6-ethenoadenine [PMID 16200073, 16231911] and 3-N4-ethenocytosine in another process containing epoxide and glycol intermediates with the final release of the unmodified base and glyoxal [PMID 16200073].
- [a protein chain elongation factor EF-P]-β-L-lysyllysine34 + oxygen + NADPH + H+ => [a protein chain elongation factor EF-P]-β-L-δ-hydroxyllysine34 + H2O + NADP+ (EC 1.14.13; RXN0-7000)
   enzyme: EF-P-Lys34 hydroxylase, encoded by epmC (b2326); evidence: experimental, PMID 22706199, 25274739
- an N3-methylcytosine in RNA + 2-oxoglutarate + oxygen => a cytosine in RNA + CO2 + formaldehyde + succinate + H+ (EC 1.14.11.54; RXN-21235)
   enzyme: N3-methylcytosine demethylase, encoded by alkB (b2212); evidence: experimental, PMID 12594517
- γ-butyrobetaine + oxygen + NAD(P)H + H+ => succinate semialdehyde + trimethylamine + NAD(P)+ + H2O (EC 1.14.13.239; RXN-18258)
   enzyme: γ-butyrobetaine monooxygenase, encoded by yeaW (b1802) + yeaX (b1803); evidence: experimental, PMID 25440057
- an N3-methylcytosine in DNA + 2-oxoglutarate + oxygen => a cytosine in DNA + CO2 + formaldehyde + succinate + H+ (EC 1.14.11.33; RXN-18738)
   enzyme: N3-methylcytosine demethylase, encoded by alkB (b2212); cofactors: Fe2+; evidence: experimental, PMID 12226667, 12594517, 23276627
- a 2-methylthiocytosine32 in tRNA + 2-oxoglutarate + oxygen => a 2-thiocytosine32 in tRNA + formaldehyde + succinate + CO2 (EC 1.14.11; RXN-21236)
   enzyme: 2-methylthiocytosine dethiomethylase, encoded by alkB (b2212); evidence: experimental, PMID 31811240. Note: Demethylates 2-methylthiocytosine modifications of tRNAArgCCG, tRNAArgICG, tRNAArgUCU and tRNASerGCU [PMID 31811240].
- isethionate + FMNH2 + oxygen => glycolaldehyde + sulfite + H2O + FMN + 2 H+ (EC 1.14.14.5; RXN-13418)
   enzyme: isethionate monooxygenase, encoded by ssuD (b0935); evidence: experimental, PMID 10480865
- thymine + oxygen + FMNH2 + NADH => (Z)-2-methylureidoacrylate + H2O + FMN + NAD+ + H+ (EC 1.14.99.46; RXN-12886)
   enzyme: thymine oxygenase, encoded by rutA (b1012); evidence: experimental, PMID 20400551
- choline + oxygen + NAD(P)H + H+ => glycolaldehyde + trimethylamine + NAD(P)+ + H2O (EC 1.14.13.239; RXN-18376)
   enzyme: choline monooxygenase, encoded by yeaW (b1802) + yeaX (b1803); evidence: experimental, PMID 25440057
- a [50S ribosomal subunit protein L16]-L-arginine81 + 2-oxoglutarate + oxygen => a [50S ribosomal subunit protein L16]-(3R)-3-hydroxy-L-arginine81 + succinate + CO2 (EC 1.14.11.47; RXN0-7090)
   enzyme: 50S ribosomal protein L16-arginine 3-hydroxylase, encoded by roxA (b1128); cofactors: Fe2+; evidence: experimental, PMID 23103944
